Organism: Beijerinckia indica subsp. indica (strain ATCC 9039 / DSM 1715 / NCIMB 8712)

Sub-pathway: 7,8-dihydroneopterin triphosphate from GTP
Step 1 of 1: GTP cyclohydrolase 1, gene folE (Bind_1576), UniProt B2IBC4, EC 3.5.4.16
  GTP + H2O = 7,8-dihydroneopterin 3'-triphosphate + formate + H(+) [RHEA:17473]
  Evidence for the pathway: by sequence model

Pathway: 7,8-dihydroneopterin triphosphate biosynthesis (cofactor biosynthesis) in Beijerinckia indica subsp. indica (strain ATCC 9039 / DSM 1715 / NCIMB 8712).
